MNXR112914: D-amino acid:quinone oxidoreductase (deaminating)

Reaction: Quinone + a D-alpha-amino acid + H2O = a quinol + NH4(+) + a 2-oxo acid
Not balanced or not checked.
Compounds:
- Quinone (MNXM1776; keggC:C15602)
- a D-alpha-amino acid (MNXM774; chebi:59871), C2H4NO2*, charge 0, SMILES [*][C@@H]([NH3+])C(=O)[O-]
- H2O (WATER; mnx:WATER), H2O, charge 0, SMILES [H]O[H]
- a quinol (MNXM4100; metacycM:Reduced-Quinones), C6H2O2*4, charge 0, SMILES [*]C1=C([*])C(O)=C([*])C([*])=C1O
- NH4(+) (MNXM729302; chebi:28938), H4N, charge 1, SMILES [H][N+]([H])([H])[H]
- a 2-oxo acid (named as in the source reaction)
EC numbers: 1.4.5.1 (D-amino acid dehydrogenase (quinone))

The same reaction in each source database:
- KEGG R09493 (D-amino acid:quinone oxidoreductase (deaminating)): D-Amino acid + H2O + Quinone <=> 2-Oxo acid + Ammonia + Hydroquinone
